ERCC3
Type: protein
Organism: Homo sapiens
Identifier: P19447
Protein name: General transcription and DNA repair factor IIH helicase/translocase subunit XPB

Curated causal relations that act on it:
- ERCC2 (General transcription and DNA repair factor IIH helicase subunit XPD) up-regulates ERCC3 by binding.
  Evidence (PMID 10024882; Homo sapiens): Xpd helps xpb in promoter opening and as such participates in the transcription reaction.
- FBXL18 (F-box/LRR-repeat protein 18) destabilizes ERCC3 by binding.
  Evidence (PMID 30762924; Homo sapiens, HeLa cell): These results led us to propose a model that spironolactone may trigger the phosphorylation of XPB at Ser90 by CDK7, which promotes the recognition and polyubiquitination of XPB by SCFFBXL18 for proteasomal degradation.
- CDK7 (Cyclin-dependent kinase 7) destabilizes ERCC3 by phosphorylation at Ser90 (HIFLEAFsPVYKYAQ).
  Evidence (PMID 30762924; Homo sapiens, HeLa cell): These results led us to propose a model that spironolactone may trigger the phosphorylation of XPB at Ser90 by CDK7, which promotes the recognition and polyubiquitination of XPB by SCFFBXL18 for proteasomal degradation.
- CSNK2A1 (Casein kinase II subunit alpha) down-regulates the activity of ERCC3 by phosphorylation at Ser751 (FGTMSSMsGADDTVY).
  Evidence (PMID 15549133; in vitro): Phosphorylation of S751 by CKII inhibits 5′ incision.
- Cullin 1-RBX1-Skp1 (complex: RBX1, SKP1, CUL1) destabilizes ERCC3 by polyubiquitination.
  Evidence (PMID 30762924; Homo sapiens, HeLa cell): These results led us to propose a model that spironolactone may trigger the phosphorylation of XPB at Ser90 by CDK7, which promotes the recognition and polyubiquitination of XPB by SCFFBXL18 for proteasomal degradation.